lacinilene C biosynthesis

Organisms with evidence: Gossypium arboreum
Source: PlantCyc 17.0

Reactions in order:
1. (2E,6E)-farnesyl pyrophosphate => (+)-δ-cadinene + pyrophosphate (EC 4.2.3.13; 4.6.1.11-RXN)
   enzyme: (+)-δ-cadinene synthase [Gossypium arboreum], encoded by CAD1-C1, CAD1-A; evidence: PMID 8554317, 8904844, 10787059. Note: The enzyme is encoded by a large multi-gene family in cotton. CAD1-C1, CAD1-C14 and CAD1-A are a few among the characterized. CAD1-C1 and CAD1-C14 share 97% amino acid identity, whereas CAD1-A shares 80% identity with CAD1-C1 and CAD1-C14. Expression of all three genes was induced by fungal pathogen Verticillium dahliae in cell culture [PMID 8554317, 8904844]. However, in the whole plant, particularly in stems, only CAD1-A, not the CAD1-C genes, was induced after the pathogen treatment. CAD1-A and CAD1-C were both expressed in roots, from the second day post germination to the seventh day investigated. Transcripts of the two gene classes were however only detected in cotyledons in the first day after germination. The enzyme activities of recombinant proteins CAD1-A and CAD1-C expressed in E. coli are similar except for the pH optimum and the requirement for Mg2+. The pH optimum of CAD1-A was 8.7, dropped to 80% at pH 7, then to 62% at pH 6.75. The pH optimum of CAD1-C was 7-7.5, dropped to 60% at pH 8.7. The optimum enzyme activity of CAD1-A required 2.5 mM MgCl2, whereas CAD1-C required 15 mM MgCl2 [PMID 8554317, 8904844].
   enzyme: (+)-δ-cadinene synthase [Abies grandis], encoded by f-δsel1 (AG4); evidence: PMID 9442047. Note: δ-Selinene synthase is primarily involved in the biosynthesis of sesquiterpenes in Abies grandis (Grand Fir) but has been shown to produce a range of monoterpenes when incubated in the presence of geranyl diphosphate. Sesquiterpenes detected (in decreasing amounts): (+)-δ-selinene (25.3%), (E,E)-germacrene B (17.4%), guaia-6,9-diene (9.7%), germacrene A (6.7%), (+)-δ-amorphene (6.4%), germacrene C (3.4%), (-)-α-amorphene (2.7%), α-selinene (1.7%), (-)-β-caryophyllene (1.5%), (+)-δ-cadinene (1.4%), (Z,E)-germacrene B (1.3% tentative assignment), seli-3,7(11)-diene (1.2%), (-)-germacrene D (0.8%), α-humulene (0.7%), (S)-β-bisabolene (0.7%), sibirene (0.7%), α-guaiene (0.2%), (+)-α-cadinene (0.2%), α-ylangene (0.1%) and α-copaene (0.1%). Several additional unknown sesquiterpenes were detected in minor amounts (less than 1%). Monoterpenes detected (in decreasing amounts): (4S)-limonene (41.2%), (Z)-β-ocimene (22.4%), β-myrcene (15.1%), terpinolene (9.3%), (E)-β-ocimene (6.0%), α-terpinene (3.6%), γ-terpinene (2.4%) and several others detected in minor amounts (less than 1%).
2. (+)-δ-cadinene => 2,7-dihydroxycadalene (RXN-9186)
   no enzyme is linked to this step in the database
3. 2,7-dihydroxycadalene => lacinilene C (RXN-9187)
   no enzyme is linked to this step in the database

Genes (3): CAD1-C1, f-δsel1, CAD1-A

Identifier: PWY-5828
Pathway class: Sesquiterpenoid Biosynthesis
Expected taxonomic range: Gossypium
References: PMID 8904844, 15849309

Summary:
Lacinilene C is a cotton terpenoid derived from cadinene, which is also a precursor for gossypol biosynthesis. 8-hydroxylation of cadinene leads to gossypol, whereas 7-hydroxylation leads to lacinilene. 7-hydroxylated cadinanes, such as 2,7-dihydroxycadalene and lacinilene C, are phytoalexins induced to accumulate in the foliar tissues after bacteria attack. Inhalation of lacinilene C 7-methyl ether from cotton processing dust was thought to be the cause of chronic respiration distress seen in some fiber mill workers. The occurrence of the lacinilenes in an optically active form indicates that they are formed enzymatically in vivo. They can also be formed non-enzymatically by in vitro auto-oxidation of 2,7-dihydroxycadalene.
